Caption: Model of nucleotide involvement in tolerance. Upon β-lactam exposure, the nucleotide pool is placed under stress, from processes like transcription, translation, and cell wall repair. This causes de novo biosynthesis of nucleotides to be activated. Inhibiting the pentose phosphate pathway (PPP), which feeds de novobiosynthesis, through the exposure of 6-aminonicotinamide, the cell suffers more from penicillin exposure
Paper: Global response to antibiotic exposure uncovers a critical role for nucleotide metabolism in high-level β-lactam tolerance. Megan Renee Keller, et al. Res Sq. 2025 Oct 14;4(NA). PMC12633191, F6
Pathway figure: Nucleotide involvement in tolerance
